Pathway figure: Herpes Simplex Virus 1 Induces Microglia Gasdermin D-Dependent Pyroptosis Through Activating the NLR Family Pyrin Domain Containing 3 Inflammasome
Paper: Herpes Simplex Virus 1 Induces Microglia Gasdermin D-Dependent Pyroptosis Through Activating the NLR Family Pyrin Domain Containing 3 Inflammasome. Xiao Hu, et al. Front Microbiol. 2022;13:838808. PMC8978634, F6
Text mining of the figure suggests these Homo sapiens genes: NLRP3, NEK7, IL1B, GSDMD
Text mining of the figure suggests these Mus musculus genes: Nlrp3, Nek7, Gsdmd

Caption: Schematic representation of HSV-1 induces microglia pyroptosis and inflammation by activating the NLRP3 inflammasome. During HSV-1infection, the pattern recognition receptor (PRR) activates the NF-κB signaling pathway, which causes the transcription and expression of critical proteins such as NLRP3, pro-IL-1β, and pro-IL-18. Caspase-1 cleavage, Gasdermin D-dependent pyroptosis, and IL-1β release occur after the NLRP3 inflammasome is formed. NLRP3 inflammasome selective inhibitor MCC950 inhibits HSV-1 induced Gasdermin D-dependent pyroptosis.
